TNFRSF13B (tumor necrosis factor receptor superfamily, member 13B)
Signalling relations curated in SPIKE. Organism: Homo sapiens.

Interacts with: TNFSF13B (Y2H) [PMID 10801128, 17145710]; TRAF2 (IP) [PMID 16713569]; TNFSF13 (Y2H) [PMID 10956646, 17145710]